KCNQ1 (Homo sapiens): relations recorded in PhosphoSitePlus

KCNQ1 has its phosphorylation controlled by CAMK2D [PMID 29410121]; PRKACA [PMID 12835205, 22095730, 23312004, 24184248, 25037568].